WNT11: pathway-derived functional interactions
Reactome functional interaction network. Organism: Homo sapiens.

WNT11 acts on [catalysis, same complex, shared input] DVL2.
WNT11 acts on [catalysis] CTNNB1, DVL1, DVL3.
WNT11 acts on and is inhibited (-) by [activation, inhibition] FOXC1, FOXC2, ROBO2, SLIT2.
WNT11 is acted on by [expression control] CTCF.
WNT11 is functionally linked, without direction, to [same complex, shared input] FZD1, FZD10, FZD2, FZD3, FZD4, FZD5, FZD6, FZD7, FZD8, FZD9, LRP5, LRP6.
WNT11 is functionally linked, without direction, to [same reaction] EYA1, HOXA11, HOXC11, HOXD11, ITGA8, ITGB1, NPNT, PAX2.
WNT11 is inhibited by (-) [inhibition] CER1, SFRP4.